Organism: Saccharomyces cerevisiae S288C
Source: YeastPathways SGD 22.5

Reaction steps:
1. 5-methyltetrahydropteroyl tri-L-glutamate + L-homocysteine <=> L-methionine + tetrahydropteroyl tri-L-glutamate (EC 2.1.1.14)
   enzyme: 5-methyltetrahydropteroyltriglutamate—homocysteine S-methyltransferase, encoded by MET6 (YER091C); evidence: experimental, PMID 3542720. Note: Homocysteine methyltransferase catalyzes the synthesis of methionine. [PMID 9409150]   It has been shown that Saccharomyces cerevisiae does not require cobalamin (vitamin B12) for growth, suggesting the use of cobalamin-independent methionine synthase (homocysteine methyltransferase) [PMID 9003798] and reviewed in [PMID 9409150].
   follows step 2
2. reaction without a stored equation
3. L-homoserine + acetyl-CoA <=> O-acetyl-L-homoserine + coenzyme A (EC 2.3.1.31)
   enzyme: homoserine O-acetyltransferase, encoded by MET2 (YNL277W); inhibited by O-phospho-L-homoserine, penicillamine, S-adenosyl-L-methionine, L-cysteine, O-acetyl-L-serine, O-succinyl-L-homoserine, S-adenosyl-L-homocysteine, L-homocysteine, O-acetyl-L-homoserine; evidence: experimental, PMID 3301801. Note: Homoserine O-acetyltransferase catalyzes the synthesis of O-acetylhomoserine, a prerequisite for the formation of homocysteine. [PMID 9409150, 3301801]  The enzyme showed substrate specificity for L-homoserine. D-Homoserine, L-serine, D-serine, L-threonine, and L-hydroxyproline at 10 mM did not serve as substrates. Succinyl-CoA was not a substrate. No inhibition was found by carbonyl reagents, metal ions, or nucleotides tested. [PMID 3301801]
4. O-acetyl-L-homoserine + hydrogen sulfide <=> H+ + L-homocysteine + acetate (EC 2.5.1.49)
   enzyme: O-acetylhomoserine sulfhydrylase, encoded by MET17 (YLR303W); cofactors: pyridoxal 5'-phosphate; inhibited by L-homoserine (competitive), L-penicillamine, phenylhydrazine, L-methionine (competitive), O-succinyl-L-homoserine (competitive), semicarbazide, hydroxylamine; Km O-acetyl-L-homoserine 8700 µM; evidence: experimental, PMID 7765825. Note: This is the last committed step of the sulfate assimilation pathway. O-Acetylhomoserine sulfhydrylase catalyzes the incorporation of sulfide into a carbon chain. The enzyme also has O-acetylserine sulfhydrylase activity. [PMID 9409150, 3309562, 795807, 795806]
5. oxaloacetate + L-glutamate <=> 2-oxoglutarate + L-aspartate (EC 2.6.1.1)
   enzyme: aspartate aminotransferase, gene not recorded
   enzyme: aspartate aminotransferase, encoded by AAT2 (YLR027C); cofactors: pyridoxal 5'-phosphate; Km L-glutamate 20000 µM, oxaloacetate 6 µM, 2-oxoglutarate 160 µM, L-aspartate 110 µM; evidence: experimental, PMID 6811576. Note: Aspartate aminotransferase catalyzes the reversible transfer of an amino group to α-ketoglutarate, forming glutamate and oxaloacetate. This enzyme requires pyridoxal 5'-phosphate as a cofactor, which is covalently bound to the ε amino group of a lysyl residue on the enzyme. The reaction occurrs in two stages. The amino group of aspartate is transferred to the enzyme, aminating it and producing the corresponding keto acid, oxaloacetate. The amino group is then transferred to the accepting keto acid α-ketoglutarate, regenerating the enzyme and forming the amino acid product glutamate. The reaction uses a ping pong bi bi mechanism..  L-glutamate, L-aspartate and L-cysteine sulfinate (3-sulfinoalanine) were good amino donor substrates using α-ketoglutarate as amino acceptor. α-Ketoglutarate and oxaloacetate were good amino acceptor substrates using L-aspartate, or L-glutamate as amino donor (data here are for L-aspartate as donor). Other compounds tested were less efficient, but reporducible donors or acceptors. L-Alanine and L-ornithine did not act as amino donors. Pyruvate did not act as an amino acceptor [PMID 6811576].
6. L-aspartate + ATP => L-aspartyl-4-phosphate + ADP (EC 2.7.2.4)
   enzyme: aspartate kinase, encoded by HOM3 (YER052C)
7. L-aspartyl-4-phosphate + NADPH + H+ <=> NADP+ + phosphate + L-aspartate-semialdehyde (EC 1.2.1.11)
   enzyme: aspartic beta semi-aldehyde dehydrogenase, encoded by HOM2 (YDR158W)
8. L-aspartate-semialdehyde + NAD(P)H + H+ => L-homoserine + NAD(P)+ (EC 1.1.1.3)
   enzyme: homoserine dehydrogenase, encoded by HOM6 (YJR139C)
9. L-homoserine + ATP => H+ + O-phospho-L-homoserine + ADP (EC 2.7.1.39)
   enzyme: homoserine kinase, encoded by THR1 (YHR025W)
10. O-phospho-L-homoserine + H2O => phosphate + L-threonine (EC 4.2.3.1)
   enzyme: threonine synthase, encoded by THR4 (YCR053W)

Genes (11): MET6, MET2, MET17, AAT2, HOM3, HOM2, HOM6, THR1, THR4, MET7, AAT1

Pathway name: superpathway of threonine and methionine biosynthesis

Identifier: P4-PWY-1
Pathway class: Amino Acid Biosynthesis
Sub-pathways: L-homoserine biosynthesis; superpathway of L-threonine biosynthesis; L-homocysteine biosynthesis; methionine biosynthesis
Linked pathways: a 5-methyltetrahydrofolate -> superpathway of tetrahydrofolate biosynthesis and salvage; hydrogen sulfide -> sulfate assimilation pathway

Summary:
The biosynthesis of threonine and methionine in S. cerevisiae begins in a common three-step pathway that converts aspartate to homoserine. HOM3 and HOM2, which encode the enzymes responsible for the first and second steps of this pathway respectively, are regulated by Gcn4p under the general control of amino acid biosynthesis. Additionally, threonine represses HOM3 and competitively inhibits homoserine dehydrogenase (encoded by HOM6), lending that the flow of carbon into the common pathway is primarily regulated by threonine. The Hom3p, Hom2p, and Hom6p-catalyzed reactions yield homoserine, at which point the threonine and methionine pathways diverge. Phosphorylation of homoserine by homoserine kinase (encoded by THR1) directs homoserine towards the biosynthesis of threonine, whereas acetylation by homoserine O-transacetylase (encoded by MET2) commits homoserine to the biosynthesis of sulfur amino acids.

If homoserine is phosphorylated by homoserine kinase (Thr1p), threonine synthase (Thr4p) can subsequently catalyze its conversion to threonine. THR1 and THR4 are both transcriptionally regulated by general control of amino acid biosynthesis. Like Hom3p and Hom6p, homoserine kinase is also subject to feedback inhibition by threonine.

If homoserine is acetylated by homoserine O-transacetylase (Met2p), it can enter one of two routes to be converted to homocysteine, the immediate precursor to methionine. In the first route, homocysteine is synthesized from the direct incorporation of sufide into O-acetylhomoserine via Met17p. In the second route, O-acetylhomoserine is condensed with cysteine via the transsulfuration pathway and subsequently cleaved, yielding homocysteine and pyruvate. Homocysteine can then accept a methyl group from a 1C unit-carrying derivative of tetrahydrofolate via Met6p to form methionine. When yeast cells are grown in methionine, synthesis of enzymes required for sulfate assimilation (which provides sulfide for homocysteine production) as well as methionine biosynthesis is repressed. Activation of most genes involved in the sulfur metabolic network (MET genes) requires the transcriptional activator Met4p. The activity of Met4p is regulated in response to the sulfur status of the cell, with cysteine levels serving as the major regulatory signal.

References: [PMID 22419079][PMID 9409150][PMID 5764336]
